MRPS27 (mitochondrial ribosomal protein S27)
Signalling relations curated in SPIKE. Organism: Homo sapiens.

- Upstream: MYC activates (+) MRPS27 by transcription regulation. MYC putative target genes [Zeller 2006, PMID 17093053]
- Interacts with: YWHAZ [PMID 15161933]